Cdc20: innate immunity interactions
Curated in InnateDB. Organism: Mus musculus.

- Rela physically associates with Cdc20 promoter (physical association). chromatin immunoprecipitation assay, B cell, bone marrow, PMID 25362179
- Relb physically associates with Cdc20 promoter (physical association). chromatin immunoprecipitation assay, B cell, bone marrow, PMID 25362179